Organism: Nitrosococcus oceani (strain ATCC 19707 / BCRC 17464 / JCM 30415 / NCIMB 11848 / C-107)

Sub-pathway: 3-deoxy-D-manno-octulosonate from D-ribulose 5-phosphate
Step 2 of 3: 2-dehydro-3-deoxyphosphooctonate aldolase, gene kdsA (Noc_0851), UniProt Q3JCT2, EC 2.5.1.55
  D-arabinose 5-phosphate + phosphoenolpyruvate + H2O = 3-deoxy-alpha-D-manno-2-octulosonate-8-phosphate + phosphate [RHEA:14053]
  Location: Cytoplasm
  Evidence for the pathway: by sequence model

Pathway: 3-deoxy-D-manno-octulosonate biosynthesis (carbohydrate biosynthesis) in Nitrosococcus oceani (strain ATCC 19707 / BCRC 17464 / JCM 30415 / NCIMB 11848 / C-107).
